Polyglactin 910 (USAN)
KEGG drug D06487
Also called: Polyglactin; Vicryl (TN)

[Properties]
  Formula: (C6H8O4)m. (C4H4O4)n

[Efficacy]
  Surgical aid (surgical suture coating, absorbable)

[Comment]
  molecular weight is approximately 80,000

[Cross-references]
  CAS: 26780-50-7
  PubChem: 47208143
  ChEBI: 53493
  LigandBox: D06487
